RBFOX2 (Homo sapiens): relations recorded in Comparative Toxicogenomics Database
Pathway Commons computed the links between genes from records about chemicals. Many just mean that two genes share a chemical or a treatment in the cited papers.

RBFOX2 has its expression controlled by INS [PMID 28628672]; PPARA [PMID 19710929].
RBFOX2 has its state changed by AQP7 [PMID 11972053, 32406909]; AQP9 [PMID 11972053, 19341753, 32406909]; AS3MT [PMID 28537708, 32406909]; CTSL [PMID 23968587, 32406909]; GSTO1 [PMID 16930657, 32406909]; PNP [PMID 12928150, 19248796, 32406909]; SLCO1B1 [PMID 16479312, 32406909].
RBFOX2 is affected by (-)-epigallocatechin 3-gallate [PMID 22079256]; 3-isobutyl-1-methyl-7H-xanthine [PMID 28628672]; 4,4'-sulfonyldiphenol [PMID 28628672]; CGP 52608 [PMID 28238834]; Enterolactone [PMID 19167446]; Vitamin E [PMID 19244175]; acrolein [PMID 32699268]; aflatoxin B1 [PMID 27153756]; all-trans-retinoic acid [PMID 33167477]; alpha-pinene [PMID 32699268]; arsenite(3-) [PMID 32406909]; benzo[a]pyrene [PMID 20106945, 21632981]; benzo[a]pyrene diol epoxide I [PMID 20018196]; bisphenol A [PMID 29097150, 31601247, 36232920]; butanal [PMID 26079696]; caffeine [PMID 35688186]; coumestrol [PMID 19167446]; dexamethasone [PMID 28628672]; diuron [PMID 35967413]; gallic acid [PMID 34408198]; indometacin [PMID 28628672]; ivermectin [PMID 32959892]; nickel dichloride [PMID 17312168]; ozone [PMID 32699268]; pirinixic acid [PMID 19710929].
RBFOX2 is affected by potassium chromate [PMID 22079256]; ribonucleotide; sunitinib [PMID 31533062]; torcetrapib [PMID 23228038]; valproic acid [PMID 17292431, 23179753, 25979313, 27188386, 29154799]; volatile organic compound [PMID 32699268]; vorinostat [PMID 27188386].
RBFOX2 is in a complex with G3BP1; RORA.